Caption: Schematic representation of the balance between Cdc42 and RasGRF pathways. (A) The balance between both signaling pathways is in equilibrium and both are active to a similar extent. (B) RasGRF expression is higher and there is more signaling through the ERK pathway while Cdc42 signaling is low. (C) Tumor cell plasticity allows that both pathways signal on and off depending on environmental conditions. (D) RasGRF expression is lower and there is less signaling through the ER K pathway while Cdc42 signaling is high.
Paper: Ras and Rho GTPases on the move. Piero Crespo, et al. Bioarchitecture. 2011 Jul-Aug;1(4):200-204. PMC3210519, F1
Pathway figure: The balance between Cdc42 and RasGRF pathways
